SIN3A (Homo sapiens): relations recorded in Comparative Toxicogenomics Database
Gene-to-gene relations here were derived automatically, often by joining two papers through a shared chemical. They need not mean that one gene acts on the other.

SIN3A controls expression of CYP1A1 [PMID 25305016].
SIN3A has its expression controlled by FGF2 [PMID 37664457]; INS [PMID 28628672]; NOG [PMID 27188386].
SIN3A has its state changed by ABCB1 [PMID 20595473, 26078298]; ADIPOQ [PMID 19081562, 19620290]; AKR1C3 [PMID 19010312, 19620290, 20036328]; ALDH1A1 [PMID 16782888, 27793605]; ALDH1A2 [PMID 10862743, 12547725, 16166285, 16368932, 16782888, 16818722 and 4 more]; ALDH1A3 [PMID 16207763, 16782888, 16836633, 17473173, 17526768, 18831967 and 1 more]; BMP15 [PMID 19620290, 22366471]; BMP2 [PMID 19620290, 23313114]; CES1 [PMID 16954373, 18499340]; CGA [PMID 19501113, 19620290, 20378682, 22451503]; CGB3 [PMID 8263139, 18191855, 19368227, 19620290, 20130263, 22429990 and 2 more]; CGB5 [PMID 8263139, 18191855, 19368227, 19620290, 20130263, 22429990 and 2 more]; CGB8 [PMID 8263139, 18191855, 19368227, 19620290, 20130263, 22429990 and 2 more]; COMT [PMID 15288375, 19620290]; CXCL8 [PMID 26149760, 28238931]; CYP19A1 [PMID 9435150, 16024248, 16030167, 16054388, 16569475, 19620290 and 4 more]; CYP1A1 [PMID 19620290, 31374317]; CYP26A1 [PMID 16782888, 18059332]; CYP26B1 [PMID 16782888, 29379198]; CYP2C19 [PMID 9714305, 19620290]; ESR1 [PMID 16061840, 19620290]; ESRRA [PMID 19620290, 20351196]; FGF8 [PMID 19620290]; FGF9 [PMID 19620290, 22798350]; FSHB [PMID 8263139, 17028438, 18535249, 19081562, 19501113, 19620290 and 12 more].
SIN3A has its state changed by GDF9 [PMID 19620290, 22366471]; HCAR2 [PMID 16386710, 16782888]; HCAR3 [PMID 16386710, 16782888]; HMOX1 [PMID 16782888, 21660147]; HSD17B1 [PMID 16054388, 18855374, 19620290]; HSD17B12 [PMID 16166196, 17280614, 17641292, 19620290]; HSD17B2 [PMID 16054388, 19620290]; HSD17B4 [PMID 16054388, 19620290]; HSD17B7 [PMID 16054388, 19620290]; HSPA1A [PMID 26149760, 31730894]; IGF1 [PMID 17656051, 19081562, 19620290, 21239528, 21315524, 22798350 and 2 more]; IGF2 [PMID 19620290, 24055520]; LHB [PMID 8263139, 19394185, 19620290, 23433069]; NAMPT [PMID 19620290, 23315983]; PPARG [PMID 16782888]; PRL [PMID 2943108, 12650681, 19620290]; PTGDS [PMID 16386710, 16782888]; PTGS1 [PMID 16386710, 16782888]; RDH10 [PMID 16782888, 16982809]; SDR16C5 [PMID 16782888, 27793605]; SULT1E1 [PMID 19620290]; TGFB1 [PMID 18635743, 19620290]; TNF [PMID 16030167, 19620290].
SIN3A is affected by 17beta-estradiol [PMID 19620290]; 2,3,7,8-tetrachlorodibenzodioxine [PMID 25305016]; 2-methylcholine [PMID 21179406]; 3-isobutyl-1-methyl-7H-xanthine [PMID 28628672]; 4,4'-sulfonyldiphenol [PMID 31601247]; 5-aza-2'-deoxycytidine [PMID 16954373]; Arsenic Trioxide [PMID 26046465]; CGP 52608 [PMID 28238834]; FR900359 [PMID 37730182]; Selamectin [PMID 26078298]; aflatoxin B1 [PMID 27153756]; all-trans-retinoic acid [PMID 16782888, 21934132]; aristolochic acid A [PMID 33212167]; benzo[a]pyrene [PMID 26149760, 27901495]; benzo[a]pyrene diol epoxide I [PMID 19150397, 20382639]; bisphenol F [PMID 28628672, 31601247]; cadmium atom [PMID 35301059]; caffeine [PMID 35688186]; carbamazepine [PMID 24752500, 25979313]; cobalt dichloride [PMID 17553155]; coumarin [PMID 35688186]; dexamethasone [PMID 28628672]; diazinon [PMID 22964155]; diclofenac [PMID 24752500]; dorsomorphin [PMID 27188386].
SIN3A is affected by doxorubicin [PMID 29803840]; formaldehyde [PMID 20655997]; fulvestrant [PMID 31601247]; indometacin [PMID 28628672]; ivermectin [PMID 26078298, 32959892]; methylmercury chloride [PMID 28001369]; ozone [PMID 35430440]; perfluorooctanoic acid [PMID 26879310]; phenylmercury acetate [PMID 26272509, 27188386]; quercetin [PMID 21632981, 35688186]; valproic acid [PMID 23179753].
SIN3A is in a complex with ABCG2; CDC25A; CYP1A1; ESR1; MXD1 [PMID 9150134]; RARA; RORA.